A biochemical reaction

[Equation]
sn-Glycero-3-phosphoethanolamine + H2O <=> Ethanolamine + sn-Glycerol 3-phosphate

[Compounds]
  H2O (C00001, H2O)
  sn-Glycerol 3-phosphate (C00093, C3H9O6P)
  Ethanolamine (C00189, C2H7NO)
  sn-Glycero-3-phosphoethanolamine (C01233, C5H14NO6P)

[Substrate-product pairs]
  Ethanolamine / sn-Glycero-3-phosphoethanolamine (RC00017)
  sn-Glycerol 3-phosphate / sn-Glycero-3-phosphoethanolamine (RC00425)

[Pathways]
  Glycerophospholipid metabolism (map00564)

Name of this reaction: sn-glycero-3-phosphoethanolamine glycerophosphohydrolase
KEGG reaction R01470

[Enzymes]
  glycerophosphocholine phosphodiesterase (EC 3.1.4.2)
  glycerophosphodiester phosphodiesterase (EC 3.1.4.46)

[Orthologs]
  glycerophosphoryl diester phosphodiesterase (glpQ, ugpQ, K01126): Arabidopsis GDPD5, GDPD6; E. coli glpQ, ugpQ
  glycerophosphocholine phosphodiesterase GPCPD1 (GPCPD1, K18695): human GPCPD1
  glycerophosphodiester phosphodiesterase (GDE1, K18696): budding yeast GDE1; Arabidopsis SRG3, GDPD2, GDPD3
  glycerophosphocholine phosphodiesterase (GDPD5, K28873): human GDPD5

[Cross-references]
  RHEA: 29322
